Reactions of EC class 1.14.15 outside named pathways (BKMS-react)

1. a steroid + 2 reduced adrenodoxin + O2 + 2 H+ = an 11beta-hydroxysteroid + 2 oxidized adrenodoxin + H2O
   enzyme: steroid 11beta-monooxygenase (EC 1.14.15.4)
   note: general reaction (see R02218, R02725, R02843, R03329, R03851 and R04850); natural substrates, generic
   ids: KEGG R02726; MetaCyc STEROID-11-BETA-MONOOXYGENASE-RXN; BRENDA BR29152
2. 5beta-cholestane-3alpha,7alpha,12alpha-triol + 6 reduced adrenodoxin + 6 H+ + 3 O2 = (25R)-3alpha,7alpha,12alpha-trihydroxy-5beta-cholestan-26-oate + 6 oxidized adrenodoxin + 4 H2O
   enzyme: cholestanetriol 26-monooxygenase (EC 1.14.15.15)
   note: natural substrates, generic
   ids: MetaCyc RXN-13690; BRENDA BR40435
3. calcitriol + 2 reduced adrenodoxin + 2 H+ + O2 = calcitetrol + 2 oxidized adrenodoxin + H2O
   enzyme: vitamin D3 24-hydroxylase (EC 1.14.15.16)
   note: natural substrates, generic
   ids: MetaCyc RXN-9830; BRENDA BR49597
4. calcidiol + 2 reduced adrenodoxin + 2 H+ + O2 = secalciferol + 2 oxidized adrenodoxin + H2O
   enzyme: vitamin D3 24-hydroxylase (EC 1.14.15.16)
   note: natural substrates, generic
   ids: MetaCyc RXN-12069; BRENDA BR49598
5. beta-carotene + 4 reduced ferredoxin [iron-sulfur] cluster + 2 H+ + 2 O2 = zeaxanthin + 4 oxidized ferredoxin [iron-sulfur] cluster + 2 H2O
   enzyme: beta-carotene 3-hydroxylase (EC 1.14.15.24)
   note: natural substrates, generic, protein
   ids: MetaCyc RXN1F-152; BRENDA BR49601
6. pentalenene + 4 reduced ferredoxin [iron-sulfur] cluster + 4 H+ + 2 O2 = pentalen-13-al + 4 oxidized ferredoxin [iron-sulfur] cluster + 3 H2O
   enzyme: pentalenene oxygenase (EC 1.14.15.32)
   note: natural substrates, generic, protein
   ids: MetaCyc RXN-13400; BRENDA BR49819
7. (+)-camphor + reduced putidaredoxin + O2 = (+)-6-endo-hydroxycamphor + oxidized putidaredoxin + H2O
   enzyme: (+)-camphor 6-endo-hydroxylase (EC 1.14.15.10)
   note: natural substrates, generic
   ids: MetaCyc RXN-13325; BRENDA BR50112
8. 2-hydroxy-5-methyl-1-naphthoate + 2 reduced ferredoxin [iron-sulfur] cluster + 2 H+ + O2 = 2,7-dihydroxy-5-methyl-1-naphthoate + 2 oxidized ferredoxin [iron-sulfur] cluster + H2O
   enzyme: 2-hydroxy-5-methyl-1-naphthoate 7-hydroxylase (EC 1.14.15.31)
   note: natural substrates, generic, protein
   ids: MetaCyc RXN-15676; BRENDA BR51078
9. a methyl-branched lipid + O2 + 2 reduced ferredoxin [iron-sulfur] cluster + 2 H+ = an omega-hydroxy-methyl-branched lipid + H2O + 2 oxidized ferredoxin [iron-sulfur] cluster
   enzyme: methyl-branched lipid omega-hydroxylase (EC 1.14.15.14)
   note: natural substrates, generic, protein
   ids: MetaCyc RXN-16852; BRENDA BR51497
10. spheroidene + 2 reduced ferredoxin [iron-sulfur] cluster + O2 + 2 H+ = 2-hydroxyspheroidene + 2 oxidized ferredoxin [iron-sulfur] cluster + H2O
   enzyme: spheroidene monooxygenase (EC 1.14.15.9)
   note: natural substrates, generic, protein
   ids: MetaCyc RXN-15623; BRENDA BR51583
11. 2-hydroxyspheroidene + 2 reduced ferredoxin [iron-sulfur] cluster + O2 + 2 H+ = 2,2-dihydroxyspheroidene + 2 oxidized ferredoxin [iron-sulfur] cluster + H2O
   enzyme: spheroidene monooxygenase (EC 1.14.15.9)
   note: natural substrates, generic, protein
   ids: MetaCyc RXN-15624; BRENDA BR51584
12. 2,2-dihydroxyspheroidene = spheroiden-2-one + H2O
   enzyme: spheroidene monooxygenase (EC 1.14.15.9)
   note: natural substrates
   ids: MetaCyc RXN-15625; BRENDA BR51585
13. spirilloxanthin + 2 reduced ferredoxin [iron-sulfur] cluster + O2 + 2 H+ = 2-hydroxyspirilloxanthin + 2 oxidized ferredoxin [iron-sulfur] cluster + H2O
   enzyme: spheroidene monooxygenase (EC 1.14.15.9)
   note: natural substrates, generic, protein
   ids: MetaCyc RXN-15626; BRENDA BR51586
14. 2-hydroxyspirilloxanthin + 2 reduced ferredoxin [iron-sulfur] cluster + O2 + 2 H+ = 2,2-dihydroxyspirilloxanthin + 2 oxidized ferredoxin [iron-sulfur] cluster + H2O
   enzyme: spheroidene monooxygenase (EC 1.14.15.9)
   note: natural substrates, generic, protein
   ids: MetaCyc RXN-15627; BRENDA BR51587
15. 2,2-dihydroxyspirilloxanthin = 2-oxospirilloxanthin + H2O
   enzyme: spheroidene monooxygenase (EC 1.14.15.9)
   note: natural substrates
   ids: MetaCyc RXN-15628; BRENDA BR51588
16. 2-oxospirilloxanthin + 2 reduced ferredoxin [iron-sulfur] cluster + O2 + 2 H+ = 2'-hydroxy-2-oxospirilloxanthin + 2 oxidized ferredoxin [iron-sulfur] cluster + H2O
   enzyme: spheroidene monooxygenase (EC 1.14.15.9)
   note: natural substrates, generic, protein
   ids: MetaCyc RXN-15629; BRENDA BR51589
17. cholest-4-en-3-one + 6 reduced ferredoxin [iron-sulfur] cluster + 6 H+ + 3 O2 = (25S)-3-oxocholest-4-en-26-oate + 6 oxidized ferredoxin [iron-sulfur] cluster + 4 H2O
   enzyme: cholest-4-en-3-one 26-monooxygenase [(25S)-3-oxocholest-4-en-26-oate forming] (EC 1.14.15.29)
   note: natural substrates, generic, protein
   ids: MetaCyc RXN-17644; BRENDA BR51666
18. testosterone + 2 reduced ferredoxin [iron-sulfur] cluster + O2 + 2 H+ = 1alpha-hydroxytestosterone + H2O + 2 oxidized ferredoxin [iron-sulfur] cluster
   enzyme: C-19 steroid 1alpha-hydroxylase (EC 1.14.15.19)
   note: natural substrates, generic, protein
   ids: MetaCyc RXN-17520; BRENDA BR51702
19. zeaxanthin + 4 reduced ferredoxin [iron-sulfur] cluster + 4 H+ + 2 O2 = violaxanthin + 4 oxidized ferredoxin [iron-sulfur] cluster + 2 H2O
   enzyme: zeaxanthin epoxidase (EC 1.14.15.21)
   note: natural substrates, generic, protein
   ids: MetaCyc RXN-13193; BRENDA BR51802
20. calciol + O2 + 2 reduced ferredoxin [iron-sulfur] cluster + 2 H+ = calcidiol + 2 oxidized ferredoxin [iron-sulfur] cluster + H2O
   enzyme: vitamin D 1,25-hydroxylase (EC 1.14.15.22)
   note: natural substrates, generic, protein
   ids: MetaCyc RXN-18214; BRENDA BR51834
21. calcidiol + 2 reduced ferredoxin [iron-sulfur] cluster + 2 H+ + O2 = calcitriol + 2 oxidized ferredoxin [iron-sulfur] cluster + H2O
   enzyme: vitamin D 1,25-hydroxylase (EC 1.14.15.22)
   note: natural substrates, generic, protein
   ids: MetaCyc RXN-18215; BRENDA BR51835
22. butachlor + 2 reduced ferredoxin [iron-sulfur] cluster + O2 = 2-chloro-N-(2,6-diethylphenyl)acetamide + butyl formate + 2 oxidized ferredoxin [iron-sulfur] cluster + H2O
   enzyme: chloroacetanilide N-alkylformylase (EC 1.14.15.23)
   note: natural substrates, generic, protein
   ids: MetaCyc RXN-17547; BRENDA BR52148
23. 2',2'-dihydroxy-2-oxospirilloxanthin = 2,2'-dioxospirilloxanthin + H2O
   enzyme: spheroidene monooxygenase (EC 1.14.15.9)
   note: natural substrates
   ids: MetaCyc RXN-15631; BRENDA BR52629
24. 2'-hydroxy-2-oxospirilloxanthin + reduced ferredoxin [iron-sulfur] cluster + O2 + 2 H+ = 2',2'-dihydroxy-2-oxospirilloxanthin + oxidized ferredoxin [iron-sulfur] cluster + H2O
   enzyme: spheroidene monooxygenase (EC 1.14.15.9)
   note: natural substrates, generic, protein
   ids: MetaCyc RXN-15630; BRENDA BR52630
25. a 14alpha-methylsteroid + 6 reduced ferredoxin [iron-sulfur] cluster + 6 H+ + 3 O2 = a DELTA14-steroid + formate + 6 oxidized ferredoxin [iron-sulfur] cluster + 4 H2O
   enzyme: sterol 14alpha-demethylase (ferredoxin) (EC 1.14.15.36)
   note: natural substrates, generic, protein
   ids: MetaCyc RXN-20136; BRENDA BR52674
26. a 14alpha-methylsteroid + 2 reduced ferredoxin [iron-sulfur] cluster + 2 H+ + O2 = a 14alpha-hydroxymethylsteroid + 2 oxidized ferredoxin [iron-sulfur] cluster + H2O
   enzyme: sterol 14alpha-demethylase (ferredoxin) (EC 1.14.15.36)
   note: natural substrates, generic, protein
   ids: MetaCyc RXN-20133; BRENDA BR52675
27. a 14alpha-hydroxymethylsteroid + 2 reduced ferredoxin [iron-sulfur] cluster + 2 H+ + O2 = a 14alpha-formylsteroid + 2 oxidized ferredoxin [iron-sulfur] cluster + 2 H2O
   enzyme: sterol 14alpha-demethylase (ferredoxin) (EC 1.14.15.36)
   note: natural substrates, generic, protein
   ids: MetaCyc RXN-20134; BRENDA BR52676
28. a 14alpha-formylsteroid + 2 reduced ferredoxin [iron-sulfur] cluster + 2 H+ + O2 = a DELTA14-steroid + formate + 2 oxidized ferredoxin [iron-sulfur] cluster + H2O
   enzyme: sterol 14alpha-demethylase (ferredoxin) (EC 1.14.15.36)
   note: natural substrates, generic, protein
   ids: MetaCyc RXN-20135; BRENDA BR52677
29. luteothin + O2 + 2 reduced ferredoxin [iron-sulfur] cluster + 2 H+ = (7R)-7-hydroxyluteothin + H2O + 2 oxidized ferredoxin [iron-sulfur] cluster
   enzyme: luteothin monooxygenase (EC 1.14.15.37)
   note: natural substrates, generic, protein
   ids: MetaCyc RXN-20211; BRENDA BR52679
30. (7R)-7-hydroxyluteothin + O2 + 2 reduced ferredoxin [iron-sulfur] cluster + 2 H+ = aureothin + 2 H2O + 2 oxidized ferredoxin [iron-sulfur] cluster
   enzyme: luteothin monooxygenase (EC 1.14.15.37)
   note: natural substrates, generic, protein
   ids: MetaCyc RXN-20212; BRENDA BR52680
31. an N,N-dimethyl-N'-phenylurea compound + 2 reduced ferredoxin [iron-sulfur] cluster + 2 H+ + O2 = an N-methyl-N'-phenylurea compound + formaldehyde + 2 oxidized ferredoxin [iron-sulfur] cluster + H2O
   enzyme: N,N-dimethyl phenylurea N-demethylase (EC 1.14.15.38)
   note: natural substrates, generic, protein
   ids: MetaCyc RXN-21353; BRENDA BR53175
32. cyclohexane + NADPH + O2 = cyclohexanol + NADP+ + H2O
   enzyme: alkane 1-monooxygenase (EC 1.14.15.3)
   note: natural substrates
   ids: MetaCyc RXN-8697; BRENDA BS288434
33. beta-zeacarotene + 2 reduced ferredoxin [iron-sulfur] cluster + H+ + O2 = hydroxy-beta-zeacarotene + 2 oxidized ferredoxin [iron-sulfur] cluster + H2O
   enzyme:  (EC 1.14.15); beta-carotene 3-hydroxylase (EC 1.14.15.24)
   note: natural substrates, generic, protein
   ids: MetaCyc RXN-8039; BRENDA BS416725
34. 3-oxo-23,24-bisnorcholest-4-en-22-oyl-CoA + 2 reduced ferredoxin [iron-sulfur] cluster + 2 H+ + O2 = 9alpha-hydroxy-3-oxo-23,24-bisnorcholest-4-en-22-oyl-CoA + 2 oxidized ferredoxin [iron-sulfur] cluster + H2O
   enzyme: 3-ketosteroid 9alpha-monooxygenase (EC 1.14.15.30)
   note: natural substrates, generic, protein
   ids: MetaCyc RXN-12738; BRENDA BS417854
35. 3-oxo-23,24-bisnorcholesta-1,4-dien-22-oyl-CoA + 2 reduced ferredoxin [iron-sulfur] cluster + 2 H+ + O2 = 9alpha-hydroxy-3-oxo-23,24-bisnorcholesta-1,4-dien-22-oyl-CoA + 2 oxidized ferredoxin [iron-sulfur] cluster + H2O
   enzyme: 3-ketosteroid 9alpha-monooxygenase (EC 1.14.15.30)
   note: natural substrates, generic, protein
   ids: MetaCyc RXN-12739; BRENDA BS417855
36. cholesterol + reduced ferredoxin [iron-sulfur] cluster + O2 = 26-hydroxycholesterol + oxidized ferredoxin [iron-sulfur] cluster + H2O
   enzyme: cholest-4-en-3-one 26-monooxygenase [(25S)-3-oxocholest-4-en-26-oate forming] (EC 1.14.15.29)
   note: natural substrates, generic, protein
   ids: MetaCyc RXN-17656; BRENDA BS418546
37. androstenedione + 2 reduced ferredoxin [iron-sulfur] cluster + O2 + 2 H+ = 1alpha-hydroxyandrostenedione + H2O + 2 oxidized ferredoxin [iron-sulfur] cluster
   enzyme: C-19 steroid 1alpha-hydroxylase (EC 1.14.15.19)
   note: natural substrates, generic, protein
   ids: MetaCyc RXN-17521; BRENDA BS437020
38. 3-oxo-23,24-bisnorchol-4-en-22-oate + 2 reduced ferredoxin [iron-sulfur] cluster + 2 H+ + O2 = 9alpha-hydroxy-3-oxo-23,24-bisnorchol-4-en-22-oate + 2 oxidized ferredoxin [iron-sulfur] cluster + H2O
   enzyme: 3-ketosteroid 9alpha-monooxygenase (EC 1.14.15.30)
   note: natural substrates, generic, protein
   ids: MetaCyc RXN-12740; BRENDA BS442863
39. hydroxylanosterol + 2 reduced ferredoxin [iron-sulfur] cluster + 2 H+ + O2 = oxolanosterol + 2 oxidized ferredoxin [iron-sulfur] cluster + 2 H2O
   enzyme: sterol 14alpha-demethylase (ferredoxin) (EC 1.14.15.36)
   note: natural substrates, generic, polymer, protein
   ids: MetaCyc RXN-20128; BRENDA BS447617
40. lanosterol + 2 reduced ferredoxin [iron-sulfur] cluster + 2 H+ + O2 = hydroxylanosterol + 2 oxidized ferredoxin [iron-sulfur] cluster + H2O
   enzyme: sterol 14alpha-demethylase (ferredoxin) (EC 1.14.15.36)
   note: natural substrates, generic, polymer, protein
   ids: MetaCyc RXN-20127; BRENDA BS447679
41. chlorotoluron + 2 reduced ferredoxin [iron-sulfur] cluster + 2 H+ + O2 = N-(3-chloro-4-methylphenyl)-N'-methylurea + formaldehyde + 2 oxidized ferredoxin [iron-sulfur] cluster + H2O
   enzyme: N,N-dimethyl phenylurea N-demethylase (EC 1.14.15.38)
   note: natural substrates, generic, protein
   ids: MetaCyc RXN-21359; BRENDA BS457857
42. diuron + 2 reduced ferredoxin [iron-sulfur] cluster + 2 H+ + O2 = N-(3,4-dichlorophenyl)-N'-methylurea + formaldehyde + 2 oxidized ferredoxin [iron-sulfur] cluster + H2O
   enzyme: N,N-dimethyl phenylurea N-demethylase (EC 1.14.15.38)
   note: natural substrates, generic, protein
   ids: MetaCyc RXN-21362; BRENDA BS457949
43. fenuron + 2 reduced ferredoxin [iron-sulfur] cluster + 2 H+ + O2 = N-methyl-N'-phenylurea + formaldehyde + 2 oxidized ferredoxin [iron-sulfur] cluster + H2O
   enzyme: N,N-dimethyl phenylurea N-demethylase (EC 1.14.15.38)
   note: natural substrates, generic, protein
   ids: MetaCyc RXN-21364; BRENDA BS457971
44. fluometuron + 2 reduced ferredoxin [iron-sulfur] cluster + 2 H+ + O2 = N-methyl-N'-[3-(trifluoromethyl)phenyl]urea + formaldehyde + 2 oxidized ferredoxin [iron-sulfur] cluster + H2O
   enzyme: N,N-dimethyl phenylurea N-demethylase (EC 1.14.15.38)
   note: natural substrates, generic, protein
   ids: MetaCyc RXN-21363; BRENDA BS457974
45. isoproturon + 2 reduced ferredoxin [iron-sulfur] cluster + 2 H+ + O2 = N-methyl-N'-[4-(propan-2-yl)phenyl]urea + formaldehyde + 2 oxidized ferredoxin [iron-sulfur] cluster + H2O
   enzyme: N,N-dimethyl phenylurea N-demethylase (EC 1.14.15.38)
   note: natural substrates, generic, protein
   ids: MetaCyc RXN-21354; BRENDA BS458056
46. monuron + 2 reduced ferredoxin [iron-sulfur] cluster + 2 H+ + O2 = N-(4-chlorophenyl)-N'-methylurea + formaldehyde + 2 oxidized ferredoxin [iron-sulfur] cluster + H2O
   enzyme: N,N-dimethyl phenylurea N-demethylase (EC 1.14.15.38)
   note: natural substrates, generic, protein
   ids: MetaCyc RXN-21361; BRENDA BS458136
47. (+)-epi-isozizaene + 4 reduced [2Fe-2S] ferredoxin + 4 H+ + 2 O2 = albaflavenone + 4 oxidized [2Fe-2S] ferredoxin + 3 H2O
   enzyme: epi-isozizaene 5-monooxygenase (EC 1.14.15.39)
   note: natural substrates, protein
   ids: BRENDA BR50089
48. narbomycin + 4 reduced ferredoxin [iron-sulfur] cluster + 4 H+ + 2 O2 = novapikromyin + 4 oxidized ferredoxin [iron-sulfur] cluster + 2 H2O
   enzyme: pikromycin synthase (EC 1.14.15.33)
   note: natural substrates, protein
   ids: BRENDA BR50919
49. cholest-4-en-3-one + 6 reduced [2Fe-2S] ferredoxin + 3 O2 = (25R)-3-oxocholest-4-en-26-oate + 6 oxidized [2Fe-2S] ferredoxin + 4 H2O
   enzyme: cholest-4-en-3-one 26-monooxygenase [(25R)-3-oxocholest-4-en-26-oate forming] (EC 1.14.15.28)
   note: natural substrates, protein
   ids: BRENDA BR51696
50. cholest-4-en-3-one + 2 reduced [2Fe-2S] ferredoxin + O2 = (25R)-26-hydroxycholest-4-en-3-one + 2 oxidized [2Fe-2S] ferredoxin + H2O
   enzyme: cholest-4-en-3-one 26-monooxygenase [(25R)-3-oxocholest-4-en-26-oate forming] (EC 1.14.15.28)
   note: natural substrates, protein
   ids: BRENDA BR51697
51. (25R)-26-hydroxycholest-4-en-3-one + 2 reduced [2Fe-2S] ferredoxin + O2 = (25R)-26-oxocholest-4-en-3-one + 2 oxidized [2Fe-2S] ferredoxin + 2 H2O
   enzyme: cholest-4-en-3-one 26-monooxygenase [(25R)-3-oxocholest-4-en-26-oate forming] (EC 1.14.15.28)
   note: natural substrates, protein
   ids: BRENDA BR51698
52. (25R)-26-oxocholest-4-en-3-one + 2 reduced [2Fe-2S] ferredoxin + O2 = (25R)-3-oxocholest-4-en-26-oate + 2 oxidized [2Fe-2S] ferredoxin + H2O
   enzyme: cholest-4-en-3-one 26-monooxygenase [(25R)-3-oxocholest-4-en-26-oate forming] (EC 1.14.15.28)
   note: natural substrates, protein
   ids: BRENDA BR51699
53. 11-deoxycorticosterone + reduced adrenal ferredoxin + 2 H+ + 2 O2 = aldosterone + oxidized adrenal ferredoxin + 2 H2O
   enzyme: steroid 11beta-monooxygenase (EC 1.14.15.4)
   note: three-step reaction (see R03851+R03262+R03263); natural substrates, protein
   ids: KEGG R08949; BRENDA BS186777
54. Progesterone + 2 Reduced [2Fe-2S] ferredoxin + Oxygen <=> 15beta-Hydroxyprogesterone + 2 Oxidized [2Fe-2S] ferredoxin + H2O
   enzyme: steroid 15beta-monooxygenase (EC 1.14.15.8)
   note: natural substrates, generic, protein
   ids: MetaCyc RXN-11240
55. Secalciferol + 2 Reduced adrenal ferredoxin + 2 H+ + Oxygen <=> Calcitetrol + Oxidized adrenal ferredoxin + H2O
   enzyme: calcidiol 1-monooxygenase (EC 1.14.15.18)
   note: natural substrates, generic
   ids: MetaCyc RXN-18233
56. 1alpha,25-dihydroxyvitamin D3 + NADPH + H+ + O2 = 1alpha,24,25-trihydroxyvitamin D3 + NADP+ + H2O
   enzyme: vitamin D3 24-hydroxylase (EC 1.14.15.16)
   note: natural substrates
   ids: SABIO-RK 12064; BRENDA BS427272
57. dTDP-4-amino-4,6-dideoxy-D-glucose + Reduced ferredoxin + Oxygen <=> dTDP-4-hydroxyamino-4,6-dideoxy-alpha-D-glucose + Oxidized ferredoxin + H2O
   enzyme:  (EC 1.14.15)
   note: natural substrates, protein
   ids: 
58. demethylspheroidene + dioxygen + reduced ferredoxin [iron-sulfur] cluster + H+ = demethylspheroidenone + H2O + oxidized ferredoxin [iron-sulfur] cluster
   enzyme: spheroidene monooxygenase (EC 1.14.15.9)
   note: The enzyme is involved in the biosynthesis of |FRAME: CPD-11466| and in |FRAME: CPD-12617|. The enzyme from |FRAME: TAX-1063| contains heme at its active site |CITS: [20851979]|.; natural substrates, generic, protein
   ids: MetaCyc RXN-10671
59. cholesterol + reduced ferredoxin [iron-sulfur] cluster + H+ + dioxygen = (25S)-3beta-hydroxycholest-5-en-26-oate + oxidized ferredoxin [iron-sulfur] cluster + H2O
   enzyme: cholest-4-en-3-one 26-monooxygenase [(25S)-3-oxocholest-4-en-26-oate forming] (EC 1.14.15.29)
   note: natural substrates, generic, protein
   ids: MetaCyc RXN-12701
60. (+)-epi-isozizaene + reduced ferredoxin [iron-sulfur] cluster + dioxygen + H+ = albaflavenone + oxidized ferredoxin [iron-sulfur] cluster + H2O
   enzyme: epi-isozizaene 5-monooxygenase (EC 1.14.15.39)
   note: natural substrates, generic, protein
   ids: MetaCyc RXN-13194
61. 5beta-cholestane-3alpha,7alpha-diol + reduced  adrenodoxin + H+ + dioxygen = (25R)-3alpha,7alpha-dihydroxy-5-beta-cholestanate + oxidized adrenodoxin + H2O
   enzyme: cholestanetriol 26-monooxygenase (EC 1.14.15.15)
   note: The enzyme requires ferredoxin and ferredoxin reductase. It catalyses the first three sterol side chain oxidations in bile acid biosynthesis via the neutral (classic) pathway. Can also act on |FRAME: CHOLESTEROL|, cholest-5-en-3β,7α-diol, |FRAME: CPD-1087|, and |FRAME: CPD-7238|. The enzyme can also hydroxylate cholesterol at positions 24 and 25.; natural substrates, generic
   ids: MetaCyc RXN-13713
62. beta-carotene + NADH + H+ + dioxygen = (2S,2'S)-dihydroxy-all-trans-beta-carotene + NAD+ + H2O
   enzyme:  (EC 1.14.15)
   note: natural substrates
   ids: MetaCyc RXN-14019
63. calcitetrol + reduced  adrenodoxin + H+ + dioxygen = (1S)-1,25-dihydroxy-24-oxocalciol + oxidized adrenodoxin + H2O
   enzyme: vitamin D3 24-hydroxylase (EC 1.14.15.16)
   note: natural substrates, generic
   ids: MetaCyc RXN-14052
64. (1S)-1,25-dihydroxy-24-oxocalciol + reduced  adrenodoxin + dioxygen + H+ = (1S)-1,23,25-trihydroxy-24-oxocalciol + oxidized adrenodoxin + H2O
   enzyme: vitamin D3 24-hydroxylase (EC 1.14.15.16)
   note: natural substrates, generic
   ids: MetaCyc RXN-14053
65. phytanate + reduced ferredoxin [iron-sulfur] cluster + dioxygen + H+ = 16-hydroxyphytanate + H2O + oxidized ferredoxin [iron-sulfur] cluster
   enzyme: methyl-branched lipid omega-hydroxylase (EC 1.14.15.14)
   note: natural substrates, generic, protein
   ids: MetaCyc RXN-16847
66. 15-methylhexadecanoate + reduced ferredoxin [iron-sulfur] cluster + dioxygen + H+ = 16-hydroxy-15-methyl-palmitate + H2O + oxidized ferredoxin [iron-sulfur] cluster
   enzyme: methyl-branched lipid omega-hydroxylase (EC 1.14.15.14)
   note: natural substrates, generic, protein
   ids: MetaCyc RXN-16848
67. (2E,6E)-farnesol + reduced ferredoxin [iron-sulfur] cluster + dioxygen + H+ = (2E,6E,10E)-2,6,10-trimethyldodeca-2,6,10-triene-1,12-diol + H2O + oxidized ferredoxin [iron-sulfur] cluster
   enzyme: methyl-branched lipid omega-hydroxylase (EC 1.14.15.14)
   note: natural substrates, generic, protein
   ids: MetaCyc RXN-16849
68. geranylgeraniol + reduced ferredoxin [iron-sulfur] cluster + dioxygen + H+ = (2E,6E,10E,14E)-2,6,10,14-tetramethylhexadeca-2,6,10,14-tetraene-1,16-diol + H2O + oxidized ferredoxin [iron-sulfur] cluster
   enzyme: methyl-branched lipid omega-hydroxylase (EC 1.14.15.14)
   note: natural substrates, generic, protein
   ids: MetaCyc RXN-16850
69. (2E,6E)-farnesyl diphosphate + reduced ferredoxin [iron-sulfur] cluster + dioxygen + H+ = (2E,6E,10E)-12-hydroxy-3,7,11-trimethyldodeca-2,6,10-trien-1-yl phosphonatooxyphosphonate + H2O + oxidized ferredoxin [iron-sulfur] cluster
   enzyme: methyl-branched lipid omega-hydroxylase (EC 1.14.15.14)
   note: natural substrates, generic, protein
   ids: MetaCyc RXN-16851
70. alachlor + dioxygen + reduced ferredoxin [iron-sulfur] cluster + H+ = 2-chloro-N-(2,6-diethylphenyl)acetamide + methyl formate + oxidized ferredoxin [iron-sulfur] cluster + H2O
   enzyme: chloroacetanilide N-alkylformylase (EC 1.14.15.23)
   note: natural substrates, generic, protein
   ids: MetaCyc RXN-17548
71. acetochlor + dioxygen + reduced ferredoxin [iron-sulfur] cluster + H+ = 2-chloro-N-(2-ethyl,6-methylphenyl)acetamide + ethyl formate + oxidized ferredoxin [iron-sulfur] cluster + H2O
   enzyme: chloroacetanilide N-alkylformylase (EC 1.14.15.23)
   note: natural substrates, generic, protein
   ids: MetaCyc RXN-17549
72. cholest-4-en-3-one + dioxygen + reduced ferredoxin [iron-sulfur] cluster + H+ = (25R)-3-oxocholest-4-en-26-oate + H2O + oxidized ferredoxin [iron-sulfur] cluster
   enzyme: cholest-4-en-3-one 26-monooxygenase [(25R)-3-oxocholest-4-en-26-oate forming] (EC 1.14.15.28)
   note: natural substrates, generic, protein
   ids: MetaCyc RXN-17649
73. cholesterol + reduced ferredoxin [iron-sulfur] cluster + H+ + dioxygen = (25R)-3beta-hydroxycholest-5-en-26-oate + oxidized ferredoxin [iron-sulfur] cluster + H2O
   enzyme: cholest-4-en-3-one 26-monooxygenase [(25R)-3-oxocholest-4-en-26-oate forming] (EC 1.14.15.28)
   note: natural substrates, generic, protein
   ids: MetaCyc RXN-17659
74. canthaxanthin + reduced ferredoxin [iron-sulfur] cluster + dioxygen + H+ = (3S,3'S)-astaxanthin + oxidized ferredoxin [iron-sulfur] cluster + H2O
   enzyme: beta-carotene 3-hydroxylase (EC 1.14.15.24)
   note: natural substrates, generic, protein
   ids: MetaCyc RXN-19151
75. (4S)-limonene + dioxygen + reduced ferredoxin [iron-sulfur] cluster + H+ = (S)-perillyl alcohol + oxidized ferredoxin [iron-sulfur] cluster + H2O
   enzyme:  (EC 1.14.15.M10)
   note: natural substrates, generic, protein
   ids: MetaCyc RXN-20137
76. 24-demethoxycarbonyl-24-methylstreptovaricin C + dioxygen + reduced ferredoxin [iron-sulfur] cluster + H+ = 24-demethoxycarbonyl-24methylstreptovaricin G + H2O + oxidized ferredoxin [iron-sulfur] cluster
   enzyme:  (EC 1.14.15.M14)
   note: natural substrates, generic, protein
   ids: MetaCyc RXN-20282
77. oligomycin C + dioxygen + reduced ferredoxin [iron-sulfur] cluster + H+ = oligomycin A + H2O + oxidized ferredoxin [iron-sulfur] cluster
   enzyme:  (EC 1.14.15.M17)
   note: natural substrates, generic, polymer, protein
   ids: MetaCyc RXN-20314
78. capsanthin + reduced ferredoxin [iron-sulfur] cluster + H+ + dioxygen = capsanthin-5,6-epoxide + oxidized ferredoxin [iron-sulfur] cluster + H2O
   enzyme:  (EC 1.14.15)
   note: A flavoprotein (FAD) that is active under conditions of low light. Along with |FRAME: RXN-13185 "EC 1.10.99.3, violaxanthin de-epoxidase"|, this enzyme forms part of the |FRAME: PWY-5945 "xanthophyll (or violaxanthin) cycle"|, which is involved in protecting the plant against damage by excess light. It will also epoxidize lutein in some higher-plant species.; natural substrates, generic, protein
   ids: MetaCyc RXN-20700
79. metoxuron + reduced ferredoxin [iron-sulfur] cluster + dioxygen + H+ = N'-(3-chloro-4-methoxylphenyl)-N-methylurea + formaldehyde + oxidized ferredoxin [iron-sulfur] cluster + H2O
   enzyme: N,N-dimethyl phenylurea N-demethylase (EC 1.14.15.38)
   note: natural substrates, generic, protein
   ids: MetaCyc RXN-21360
80. 34alpha-deoxy-rifamycin W + dioxygen + reduced ferredoxin [iron-sulfur] cluster + H+ = rifamycin W + H2O + oxidized ferredoxin [iron-sulfur] cluster
   enzyme:  (EC 1.14.15)
   note: natural substrates, generic, protein
   ids: MetaCyc RXN-9606
81. 27-hydroxycholest-4-en-3-one + 4 reduced ferredoxin [iron-sulfur] cluster + 4 H+ + O2 = cholest-4-en-3-one-27-oic acid + 4 oxidized ferredoxin [iron-sulfur] cluster + 3 H2O
   enzyme: cholest-4-en-3-one 26-monooxygenase [(25S)-3-oxocholest-4-en-26-oate forming] (EC 1.14.15.29)
   note: natural substrates, generic
   ids: BRENDA BS417850
82. 5beta-cholestane-3alpha,7alpha,12alpha-triol + reduced adrenodoxin + O2 = 3alpha,7alpha,12alpha-trihydroxy-5beta-cholestanoic acid + oxidzed adrenodoxin + H2O
   enzyme: cholestanetriol 26-monooxygenase (EC 1.14.15.15)
   note: natural substrates, generic
   ids: BRENDA BS386162
83. 3-oxo-23,24-bisnorchola-1,4-dien-22-oate + 2 reduced ferredoxin [iron-sulfur] cluster + 2 H+ + O2 = 9alpha-hydroxy-3-oxo-23,24-bisnorchol-4-en-22-oate + 2 oxidized ferredoxin [iron-sulfur] cluster + H2O
   enzyme: 3-ketosteroid 9alpha-monooxygenase (EC 1.14.15.30)
   note: natural substrates, generic
   ids: BRENDA BS442197
84. 6-deoxyerythronolide B + reduced ferredoxin [iron-sulfur] cluster + H+ + O2 = erythronolide H + oxidized ferredoxin [iron-sulfur] cluster + H2O
   enzyme: 6-deoxyerythronolide B hydroxylase (EC 1.14.15.35)
   note: natural substrates, generic
   ids: BRENDA BS442225
85. 18-hydroxycorticosterone + reduced ferredoxin + O2 = aldosterone + ferredoxin + H2O
   enzyme: steroid 11beta-monooxygenase (EC 1.14.15.4)
   note: natural substrates
   ids: BRENDA BS386045
86. 11-deoxycortisol + adrenal ferredoxin + H2O = cortisol + reduced adrenal ferredoxin + O2
   enzyme: steroid 11beta-monooxygenase (EC 1.14.15.4)
   note: natural substrates
   ids: BRENDA BS394618
87. mesoheme + reduced ferredoxin [iron-sulfur] cluster + O2 + H+ = mesobiliverdin IXalpha + Fe2+ + CO + oxidized ferredoxin [iron-sulfur] cluster + H2O
   enzyme: heme oxygenase (biliverdin-producing, ferredoxin) (EC 1.14.15.20)
   note: natural substrates, generic
   ids: BRENDA BS436506
88. 23-oxo-24,25,26,27-tetranor-1alpha-hydroxyvitamin D3 + 2 reduced adrenodoxin + 2 H+ + O2 = calcitroic acid + 2 oxidized adrenodoxin + H2O
   enzyme: vitamin D3 24-hydroxylase (EC 1.14.15.16)
   note: natural substrates, generic
   ids: BRENDA BS434526
89. (25R)-5beta-cholestane-3alpha,7alpha,12alpha,27-tetraol + reduced adrenodoxin + O2 = 3alpha,7alpha,12alpha-trihydroxy-5beta-cholestanoic acid + oxidized adrenodoxin + H2O
   enzyme: cholestanetriol 26-monooxygenase (EC 1.14.15.15)
   note: natural substrates, generic
   ids: BRENDA BS385999
90. 3-epi-1alpha,25-dihydroxy-24-oxo-vitamin D3 + 2 reduced adrenodoxin + 2 H+ + O2 = 3-epi-1alpha,23,25-trihydroxy-24-oxo-vitamin D3 + 2 oxidized adrenodoxin + H2O
   enzyme: vitamin D3 24-hydroxylase (EC 1.14.15.16)
   note: natural substrates, generic
   ids: BRENDA BS434541
91. 3-epi-1alpha,23,25-trihydroxyvitamin D3 + 2 reduced adrenodoxin + 2 H+ + O2 = 3-epi-1alpha,25-dihydroxy-23-oxovitamin D3 + 2 oxidized adrenodoxin + H2O
   enzyme: vitamin D3 24-hydroxylase (EC 1.14.15.16)
   note: natural substrates, generic
   ids: BRENDA BS434538
92. 3-epi-1alpha,23-dihydroxy-24,25,26,27-tetranor-vitamin D3 + 2 reduced adrenodoxin + 2 H+ + O2 = 3-epicalcitroic acid + 2 oxidized adrenodoxin + H2O
   enzyme: vitamin D3 24-hydroxylase (EC 1.14.15.16)
   note: natural substrates, generic
   ids: BRENDA BS434539
93. 24,25,26,27-tetranor-1alpha,23-dihydroxyvitamin D3 + 2 reduced adrenodoxin + 2 H+ + O2 = 23-oxo-24,25,26,27-tetranor-1alpha-hydroxyvitamin D3 + 2 oxidized adrenodoxin + H2O
   enzyme: vitamin D3 24-hydroxylase (EC 1.14.15.16)
   note: natural substrates, generic
   ids: BRENDA BS434527
94. 24-oxo-1alpha,23,25-trihydroxyvitamin D3 + 2 reduced adrenodoxin + 2 H+ + O2 = 24,25,26,27-tetranor-1alpha,23-dihydroxyvitamin D3 + 2 oxidized adrenodoxin + H2O
   enzyme: vitamin D3 24-hydroxylase (EC 1.14.15.16)
   note: natural substrates, generic
   ids: BRENDA BS434528
95. 24-oxo-1alpha,25-dihydroxyvitamin D3 + 2 reduced adrenodoxin + 2 H+ + O2 = 24-oxo-1alpha,23,25-trihydroxyvitamin D3 + 2 oxidized adrenodoxin + H2O
   enzyme: vitamin D3 24-hydroxylase (EC 1.14.15.16)
   note: natural substrates, generic
   ids: BRENDA BS434529
96. calcitetrol + 2 reduced adrenodoxin + 2 H+ + O2 = 24-oxo-1alpha,25-dihydroxyvitamin D3 + 2 oxidized adrenodoxin + H2O
   enzyme: vitamin D3 24-hydroxylase (EC 1.14.15.16)
   note: natural substrates, generic
   ids: BRENDA BS434626
97. 3-epi-1alpha,25-dihydroxyvitamin D3 + 2 reduced adrenodoxin + 2 H+ + O2 = 3-epi-1alpha,23,25-trihydroxyvitamin D3 + 2 oxidized adrenodoxin + H2O
   enzyme: vitamin D3 24-hydroxylase (EC 1.14.15.16)
   note: natural substrates, generic
   ids: BRENDA BS434542
98. 3-epi-1alpha,23,25-trihydroxyvitamin D3 + 2 reduced adrenodoxin + 2 H+ + O2 = 3-epi-1alpha,23,26-trihydroxyvitamin D3 + 2 oxidized adrenodoxin + H2O
   enzyme: vitamin D3 24-hydroxylase (EC 1.14.15.16)
   note: natural substrates, generic
   ids: BRENDA BS434537
99. 3-epi-1alpha,23,25-trihydroxy-24-oxo-vitamin D3 + 2 reduced adrenodoxin + 2 H+ + O2 = 3-epi-1alpha,23-dihydroxy-24,25,26,27-tetranor-vitamin D3 + 2 oxidized adrenodoxin + H2O
   enzyme: vitamin D3 24-hydroxylase (EC 1.14.15.16)
   note: natural substrates, generic
   ids: BRENDA BS434536
100. 3-epi-1alpha,25-dihydroxyvitamin D3 + 2 reduced adrenodoxin + 2 H+ + O2 = 3-epi-1alpha,24,25-trihydroxyvitamin D3 + 2 oxidized adrenodoxin + H2O
   enzyme: vitamin D3 24-hydroxylase (EC 1.14.15.16)
   note: natural substrates, generic
   ids: BRENDA BS434543
101. 3-epi-1alpha,24,25-trihydroxyvitamin D3 + 2 reduced adrenodoxin + 2 H+ + O2 = 3-epi-1alpha,25-dihydroxy-24-oxo-vitamin D3 + 2 oxidized adrenodoxin + H2O
   enzyme: vitamin D3 24-hydroxylase (EC 1.14.15.16)
   note: natural substrates, generic
   ids: BRENDA BS434540
102. 3-epi-25,26,27-trinor-23-ene-1alpha-hydroxyvitamin D3 + 2 reduced adrenodoxin + 2 H+ + O2 = 3-epi-25,26,27-trinor-23,24-epoxide-1alpha-hydroxyvitamin D3 + 2 oxidized adrenodoxin + H2O
   enzyme: vitamin D3 24-hydroxylase (EC 1.14.15.16)
   note: natural substrates, generic
   ids: BRENDA BS434545
103. 3-epi-1alpha,25-dihydroxyvitamin D3 + 2 reduced adrenodoxin + 2 H+ + O2 = 3-epi-25,26,27-trinor-23-ene-1alpha-hydroxyvitamin D3 + 2 oxidized adrenodoxin + H2O
   enzyme: vitamin D3 24-hydroxylase (EC 1.14.15.16)
   note: natural substrates, generic
   ids: BRENDA BS434544
104. progesterone + reduced ferredoxin + O2 + H+ = 15beta-hydroxyprogesterone + oxidized ferredoxin + H2O
   enzyme: steroid 15beta-monooxygenase (EC 1.14.15.8)
   note: natural substrates
   ids: BRENDA BR49149
105. cholesterol + reduced adrenodoxin + O2 = 24-hydroxycholesterol + oxidized adrenodoxin + H2O
   enzyme: cholestanetriol 26-monooxygenase (EC 1.14.15.15)
   note: natural substrates, generic
   ids: BRENDA BS386396
106. (+)-camphor + reduced ferredoxin + O2 = (+)-exo-5-hydroxycamphor + oxidized ferredoxin + H2O
   enzyme: camphor 5-monooxygenase (EC 1.14.15.1)
   note: natural substrates
   ids: BRENDA BS424391
107. 7alpha-hydroxy-4-cholesten-3-one + reduced adrenodoxin + O2 = 7alpha,26-dihydroxy-4-cholesten-3-one + oxidized adrenodoxin + H2O
   enzyme: cholestanetriol 26-monooxygenase (EC 1.14.15.15)
   note: natural substrates, generic
   ids: BRENDA BS386172
108. 5-cholestene-3beta,7alpha-diol + reduced adrenodoxin + O2 = 5-cholestene-3alpha,7alpha,26-triol + oxidized adrenodoxin + H2O
   enzyme: cholestanetriol 26-monooxygenase (EC 1.14.15.15)
   note: natural substrates, generic
   ids: BRENDA BS386155
109. beta-carotene + 2 reduced ferredoxin [iron-sulfur] cluster + H+ + O2 = zeinoxanthin + 2 oxidized ferredoxin [iron-sulfur] cluster + H2O
   enzyme: beta-carotene 3-hydroxylase (EC 1.14.15.24)
   note: natural substrates, generic
   ids: BRENDA BS427406
110. 25-hydroxyvitamin D3 + H+ + O2 = 25-hydroxyvitamin D3 + H2O
   enzyme: calcidiol 1-monooxygenase (EC 1.14.15.18)
   note: natural substrates
   ids: BRENDA BS436245
111. (+)-camphor + reduced putidaredoxin + O2 = borneol + oxidized putidaredoxin + H2O
   enzyme: camphor 5-monooxygenase (EC 1.14.15.1)
   note: natural substrates, generic
   ids: BRENDA BS424393
112. (+)-camphor + putidaredoxin + O2 = (R)-exo-5-hydroxycamphor + oxidized putidaredoxin + H2O
   enzyme: camphor 5-monooxygenase (EC 1.14.15.1)
   note: natural substrates, generic
   ids: BRENDA BS230263
113. cholest-4-en-3-one + 3 NADH + 3 H+ + 3 O2 = (25S)-3-oxocholest-4-en-26-oate + 3 NAD+ + 4 H2O
   enzyme: cholest-4-en-3-one 26-monooxygenase [(25S)-3-oxocholest-4-en-26-oate forming] (EC 1.14.15.29)
   note: natural substrates
   ids: BRENDA BR49973
114. n-alkane + NADH + H+ + O2 = n-alkanol + NAD+ + H2O
   enzyme: alkane 1-monooxygenase (EC 1.14.15.3)
   note: natural substrates, generic
   ids: BRENDA BS186752_WOP
115. 4-androstene-3,17-dione + 2 reduced ferredoxin [iron-sulfur] cluster + 2 H+ + O2 = 9alpha-hydroxy-4-androstene-3,17-dione + 2 oxidized ferredoxin [iron-sulfur] cluster + H2O
   enzyme: 3-ketosteroid 9alpha-monooxygenase (EC 1.14.15.30)
   note: natural substrates, generic
   ids: BRENDA BS418289
116. 25-hydroxyvitamin D3 + NADPH + H+ + O2 = 1alpha,25-dihydroxyvitamin D3-26,23-lactone + NADP+ + H2O
   enzyme: vitamin D3 24-hydroxylase (EC 1.14.15.16)
   note: natural substrates
   ids: BRENDA BS416191
117. 25-hydroxyvitamin D3 + NADPH + H+ + O2 = 24,25-dihydroxyvitamin D3 + NADP+ + H2O
   enzyme: vitamin D3 24-hydroxylase (EC 1.14.15.16)
   note: natural substrates
   ids: BRENDA BS427294
118. 25-hydroxyvitamin D2 + NADPH + H+ + O2 = 1,25-dihydroxyvitamin D2 + NADP+ + H2O
   enzyme: calcidiol 1-monooxygenase (EC 1.14.15.18)
   note: natural substrates
   ids: BRENDA BS413193
119. n-alkane + NADPH + H+ + O2 = n-alkanol + NADP+ + H2O
   enzyme: alkane 1-monooxygenase (EC 1.14.15.3)
   note: natural substrates, generic
   ids: BRENDA BS186752
120. 25-hydroxyvitamin D + NADPH + O2 = 1alpha,25-dihydroxyvitamin D + NADP+ + H2O
   enzyme: calcidiol 1-monooxygenase (EC 1.14.15.18)
   note: natural substrates
   ids: BRENDA BS386066
121. 1alpha,25-dihydroxyvitamin D3 + NADPH + H+ + O2 = 1alpha,24R,25-trihydroxyvitamin D3 + NADP+ + H2O
   enzyme: vitamin D3 24-hydroxylase (EC 1.14.15.16)
   note: natural substrates
   ids: BRENDA BS416069
122. (24R),25-dihydroxycholecalciferol + NADPH + O2 = 1alpha,24,25-trihydroxycholecalciferol + NADP+ + H2O
   enzyme: calcidiol 1-monooxygenase (EC 1.14.15.18)
   note: natural substrates
   ids: BRENDA BS289215
123. alpha-carotene + reduced acceptor + H+ + O2 = lutein + acceptor + H2O
   enzyme: beta-carotene 3-hydroxylase (EC 1.14.15.24)
   note: natural substrates, generic
   ids: BRENDA BS427346
124. alpha-carotene + reduced acceptor + H+ + O2 = zeinoxanthin + acceptor + H2O
   enzyme: beta-carotene 3-hydroxylase (EC 1.14.15.24)
   note: natural substrates, generic
   ids: BRENDA BS416548
125. 11-deoxy-cortisol + reduced ferredoxin + O2 = cortisol + ferredoxin + H2O
   enzyme: steroid 11beta-monooxygenase (EC 1.14.15.4)
   note: natural substrates
   ids: BRENDA BS386036
126. 16,17alpha-epoxyprogesterone + reduced adrenal ferredoxin + O2 = 11beta-hydroxy-16,17alpha-epoxyprogesterone + adrenal ferredoxin + H2O
   enzyme: steroid 11beta-monooxygenase (EC 1.14.15.4)
   note: natural substrates
   ids: BRENDA BS394619
127. cholest-5-en-3-beta-ol + 6 reduced [2Fe-2S] ferredoxin + 3 O2 = (25S)-3beta-hydroxycholest-5-en-26-oate + 6 oxidized [2Fe-2S] ferredoxin + 4 H2O
   enzyme: cholest-4-en-3-one 26-monooxygenase [(25S)-3-oxocholest-4-en-26-oate forming] (EC 1.14.15.29)
   note: natural substrates, protein
   ids: BRENDA BS442355
128. cholest-4-en-3-one + 6 reduced [2Fe-2S] ferredoxin = (25R)-3-oxocholest-4-en-26-oate + 6 oxidized [2Fe-2S] ferredoxin + 4 H2O
   enzyme: cholest-4-en-3-one 26-monooxygenase [(25R)-3-oxocholest-4-en-26-oate forming] (EC 1.14.15.28)
   note: natural substrates, protein
   ids: BRENDA BS436427